Type: synthetic organic

Targets:
1. farnesyl diphosphate synthase [FDPS] (inhibitor, inhibition; pIC50 6.4; human; PMID 18327899)
2. farnesyl diphosphate synthase [FDPS] (inhibitor, inhibition; pKi 8.0; human; PMID 18327899)
3. farnesyl diphosphate synthase [FDPS] (inhibitor, inhibition; pKi 7.2; human; PMID 18327899)
4. farnesyl diphosphate synthase [FDPS] (inhibitor, inhibition; pIC50 7.2; human; PMID 18327899)

Ligand: cimadronate